MNXR202998: N1-hydroxy-N1-succinylputrescine:N1-hydroxy-N1-succinylputrescine ligase

Reaction: 2 diphosphate + 2 H(+) + putrebactin + 2 AMP = 2 ATP + 2 N-(3-carboxypropanoyl)-N-hydroxyputrescine
Mass and charge balanced.
EC numbers: 6.3.2.63 (putrebactin synthase)

The same reaction in each source database:
- KEGG R13317 (N1-hydroxy-N1-succinylputrescine:N1-hydroxy-N1-succinylputrescine ligase): 2 ATP + 2 N1-Hydroxy-N1-succinylputrescine <=> 2 AMP + 2 Diphosphate + Putrebactin
- Rhea 79279: 2 N-(3-carboxypropanoyl)-N-hydroxyputrescine + 2 ATP = putrebactin + 2 AMP + 2 diphosphate + 2 H(+)
